Organism: Mus musculus
Source: miRTarBase
Content: experimentally tested microRNA to target interactions; genes are those of the organism named

Repressed targets with strong evidence (1):
- Pcdh19 (protocadherin 19): Immunocytochemistry, Luciferase reporter assay, qRT-PCR, Western blot; PMID 27378146

Weak evidence from HITS-CLIP, PMID 19536157 (1):
- Ubtf (upstream binding transcription factor, RNA polymerase I)

Weak evidence from HITS-CLIP, PMID 21258322 (10):
Pbxip1, Plekhg1, Tmbim1, Bckdk, Cx3cr1, Rpl23, Dcun1d3, Rragd, Tmem201, Ubp1

Weak evidence from HITS-CLIP, PMID 23142080 (1):
Mat2a

Weak evidence from HITS-CLIP, PMID 23597149 (1):
- Foxn3 (forkhead box N3)

Weak evidence from HITS-CLIP, PMID 25083871 (2):
Serp1, Cops2

microRNA: mmu-miR-484
